RNF216 (ring finger protein 216)
Signalling relations curated in SPIKE. Organism: Homo sapiens.

- Interacts with: MIF (Y2H) [PMID 16169070]; RNF11 (Y2H) [PMID 15231748]; SPRN (Y2H) [PMID 16169070]; DDX39B (Y2H) [PMID 16169070]; SLC25A6 (Y2H) [PMID 16169070]; RNF216 (Y2H) [PMID 16169070]; RNF216 (Y2H) [PMID 16169070]; WIPI2 (Y2H) [PMID 16169070]; DFFA (Y2H) [PMID 16169070]; PI4KA (Y2H) [PMID 16169070]; PPBP (Y2H) [PMID 16169070]; NBEA (Y2H) [PMID 16169070]; ASNS (Y2H) [PMID 16169070]; PRG2 (Y2H) [PMID 16169070]